Organism: Homo sapiens
Type: enzyme
EC: 6.1.1.15
Location: Mitochondrion matrix (Potential)
General function: Involved in nucleotide binding
Domains: HGTP_anticodon (PF03129), tRNA-synt_2b (PF00587)

## Reactions
reaction R03661 (experimental data)

## Associated metabolites
L-Proline (PMID 17139284, 17016423); Adenosine triphosphate; Adenosine monophosphate; Pyrophosphate

## Pathways
Aminoacyl-tRNA biosynthesis (map00970)

## Gene Ontology
Biological process: prolyl-tRNA aminoacylation; tRNA aminoacylation for protein translation
Cellular component: mitochondrial matrix
Component: cell part; intracellular part; cytoplasm
Function: nucleotide binding; ligase activity, forming carbon-oxygen bonds; ligase activity, forming aminoacyl-trna and related compounds; aminoacyl-trna ligase activity; proline-trna ligase activity; binding; ligase activity; catalytic activity; nucleoside binding; purine nucleoside binding; atp binding; adenyl nucleotide binding; adenyl ribonucleotide binding
Molecular function: proline-tRNA ligase activity; ATP binding
Process: metabolic process; cellular macromolecule metabolic process; prolyl-trna aminoacylation; translation; cellular macromolecule biosynthetic process; macromolecule biosynthetic process; trna aminoacylation for protein translation; trna aminoacylation; trna metabolic process; ncrna metabolic process; rna metabolic process; biosynthetic process; macromolecule metabolic process

## References
PMID 14702039, PMID 15489334, PMID 16710414, PMID 17974005

Protein: Probable proline--tRNA ligase, mitochondrial (gene PARS2, UniProt Q7L3T8, HMDBP10694, locus 1p32.2); also called ProRS, Proline--tRNA ligase, Prolyl-tRNA synthetase